GAGE7
Organism: Homo sapiens
Identifier: O76087
Protein name: G antigen 7

Regulation collected from pathway and interaction resources:
E2F4 (Transcription factor E2F4) regulates transcription of GAGE7 [HTRIdb; PMID 17531812]